cholesteryl ester (Homo sapiens): relations recorded in Recon X
The pairs below are inferred automatically from reactions and complexes. Any citations are for those, not for the pair itself.

cholesteryl ester is produced from 1,2-diacyl-sn-glycero-3-phosphocholine(1+) [PMID 11435418, 11966470]; cholesterol [PMID 4335615, 4340992, 8049197, 8407899, 9756920, 9829992 and 7 more].
cholesteryl ester is used to produce cholesterol [PMID 2066663, 2318975, 7240206, 7350913, 11514232, 15265857 and 6 more].